iBWG_1329: Pentose Phosphate Pathway
Organism: Escherichia coli BW2952
12 reactions and 14 genes.

- D-Glucose 6-phosphate + NADP+ <-> 6-phospho-D-glucono-1,5-lactone + H+ + NADPH in the cytosol. Glucose 6-phosphate dehydrogenase (EC 1.1.1.363, 1.1.1.49), encoded by BWG_RS09170. Rhea 15842, 15843; KEGG R00835; MetaNetX MNXR99907.
- 6-phospho-D-glucono-1,5-lactone + H2O -> 6-Phospho-D-gluconate + H+ in the cytosol. 6-phosphogluconolactonase (EC 3.1.1.31), encoded by BWG_RS03520. Rhea 12559, 12556; KEGG R02035; MetaNetX MNXR102539.
- 6-Phospho-D-gluconate -> 2-Dehydro-3-deoxy-D-gluconate 6-phosphate + H2O in the cytosol. 6-phosphogluconate dehydratase (EC 4.2.1.12), encoded by BWG_RS09165. Rhea 17280, 17278; KEGG R02036; MetaNetX MNXR97898.
- 2-Dehydro-3-deoxy-D-gluconate 6-phosphate -> Glyceraldehyde 3-phosphate + Pyruvate in the cytosol. 2-dehydro-3-deoxy-phosphogluconate aldolase (EC 4.1.2.14, 4.1.2.55), encoded by BWG_RS09160. Rhea 17092, 17091; KEGG R05605; MetaNetX MNXR97897.
- Glyceraldehyde 3-phosphate + Sedoheptulose 7-phosphate <-> D-Erythrose 4-phosphate + D-Fructose 6-phosphate in the cytosol. Transaldolase (EC 2.2.1.2), encoded by BWG_RS12285 or BWG_RS00045. Rhea 17056, 17055; KEGG R01827; MetaNetX MNXR104715.
- Sedoheptulose 1,7-bisphosphate <-> Dihydroxyacetone phosphate + D-Erythrose 4-phosphate in the cytosol. Sedoheptulose 1,7-bisphosphate D-glyceraldehyde-3-phosphate-lyase (EC 4.1.2.13), encoded by BWG_RS14655. Rhea 30167, 30170; KEGG R01829; MetaNetX MNXR99461.
- D-Erythrose 4-phosphate + D-Xylulose 5-phosphate <-> D-Fructose 6-phosphate + Glyceraldehyde 3-phosphate in the cytosol. Transketolase (EC 2.2.1.1), encoded by BWG_RS12290. Rhea 27627, 27628; KEGG R01830; MetaNetX MNXR104869.
- Alpha-D-Ribose 5-phosphate + D-Xylulose 5-phosphate <-> Glyceraldehyde 3-phosphate + Sedoheptulose 7-phosphate in the cytosol. Transketolase (EC 2.2.1.1), encoded by BWG_RS12290. MetaNetX MNXR104868.
- ATP + Sedoheptulose 7-phosphate -> ADP + H+ + Sedoheptulose 1,7-bisphosphate in the cytosol. Phosphofructokinase (s7p) (EC 2.7.1.11), encoded by BWG_RS19810. Rhea 31445, 31446; KEGG R01843; MetaNetX MNXR102510.
- 6-Phospho-D-gluconate + NADP+ -> CO2 + NADPH + D-Ribulose 5-phosphate in the cytosol. Phosphogluconate dehydrogenase (EC 1.1.1.44, 1.1.1.351), encoded by BWG_RS10065. Rhea 10116, 10117; KEGG R01528; MetaNetX MNXR100389.
- D-Ribulose 5-phosphate <-> D-Xylulose 5-phosphate in the cytosol. Ribulose 5-phosphate 3-epimerase (EC 5.1.3.1), encoded by BWG_RS22175 or BWG_RS17000. Rhea 13677, 13680; KEGG R01529; MetaNetX MNXR104083.
- Alpha-D-Ribose 5-phosphate <-> D-Ribulose 5-phosphate in the cytosol. Ribose-5-phosphate isomerase (EC 5.3.1.6), encoded by BWG_RS14600 or BWG_RS21075. MetaNetX MNXR104084.

Genes: BWG_RS09160, BWG_RS09165, BWG_RS14655, BWG_RS09170, BWG_RS10065, BWG_RS03520, BWG_RS19810, BWG_RS22175, BWG_RS17000, BWG_RS14600, BWG_RS21075, BWG_RS12285, BWG_RS00045, BWG_RS12290